Pip5kl1 (MGI:MGI:2448520)
GO-CAM causal activity model. Organism: Mus musculus.

Annotated activities:
- Pip5kl1 has 1-phosphatidylinositol-4-phosphate 5-kinase activity [direct assay: PMID 14701839]
- Pip5kl1 has protein binding; input Pip5k1b [physical interaction: PMID 14701839]
- Pip5kl1 has protein binding; input Pip5k1a [physical interaction: PMID 14701839]
Other statements:
- Pip5kl1 (located in cell projection) [direct assay: PMID 14701839]